VPS72
Organism: Homo sapiens
Identifier: Q15906
Protein name: Vacuolar protein sorting-associated protein 72 homolog

Regulation collected from pathway and interaction resources:
- ATM (Serine-protein kinase ATM) acts on VPS72 [NetworKIN, SPIKE; PMID 17570479, 17525332]
- CAMK2A (Calcium/calmodulin-dependent protein kinase type II subunit alpha) acts on VPS72 [PhosphoPoint, PhosphoSite; PMID 7702631]
- CAMK2B (Calcium/calmodulin-dependent protein kinase type II subunit beta) acts on VPS72 [PhosphoPoint, PhosphoSite; PMID 7702631]
- CAMK2D (Calcium/calmodulin-dependent protein kinase type II subunit delta) acts on VPS72 [PhosphoPoint, PhosphoSite; PMID 7702631]
- CAMK2G (Calcium/calmodulin-dependent protein kinase type II subunit gamma) acts on VPS72 [PhosphoPoint, PhosphoSite; PMID 7702631]
- CSNK2A1 (Casein kinase II subunit alpha) acts on VPS72 [PhosphoSite, phosphoELM; PMID 7702631]
- CSNK2A2 (Casein kinase II subunit alpha') acts on VPS72 [PhosphoPoint, PhosphoSite, phosphoELM; PMID 7702631]
- PRKCB (Protein kinase C beta type) acts on VPS72 [NetworKIN, phosphoELM; PMID 17570479]
- Signalling regulators without a cited paper, each acts on VPS72: PRKCA, PRKCD, PRKCE, PRKCG [phosphoELM]
- AR (Androgen receptor) regulates transcription of VPS72 [HTRIdb; PMID 20610535]
- MYC (Myc proto-oncogene protein) induces transcription of VPS72 [IntAct; PMID 26766587]
- ZBTB17 (Zinc finger and BTB domain-containing protein 17) induces transcription of VPS72 [IntAct; PMID 26766587]
- Phosphorylation at Ser41 by CSNK2A1 [KEA, phosphoELM; PMID 7702631]; CSNK2A2 [KEA, phosphoELM; PMID 7702631]
- Phosphorylation at Ser51 by CSNK2A1 [KEA, phosphoELM; PMID 7702631]; CSNK2A2 [KEA, phosphoELM; PMID 7702631]
- Phosphorylation at Ser59 by CSNK2A1 [KEA, phosphoELM; PMID 7702631]; CSNK2A2 [KEA, phosphoELM; PMID 7702631]
- Phosphorylation at Ser71 by CSNK2A1 [KEA, phosphoELM; PMID 7702631]; CSNK2A2 [KEA, phosphoELM; PMID 7702631]
- Phosphorylation at Thr86 by CAMK2A [KEA; PMID 7702631]; CAMK2B [KEA; PMID 7702631]; CAMK2D [KEA; PMID 7702631]; CAMK2G [KEA; PMID 7702631]
- Phosphorylation at Ser132 by PRKCB [KEA, phosphoELM; PMID 17570479]; PRKCA [phosphoELM]; PRKCG [phosphoELM]; PRKCD [phosphoELM]; PRKCE [phosphoELM]
- Phosphorylation at Thr137 by CAMK2A [KEA; PMID 7702631]; CAMK2B [KEA; PMID 7702631]; CAMK2D [KEA; PMID 7702631]; CAMK2G [KEA; PMID 7702631]
- Phosphorylation at Thr168 by CAMK2A [KEA; PMID 7702631]; CAMK2B [KEA; PMID 7702631]; CAMK2D [KEA; PMID 7702631]; CAMK2G [KEA; PMID 7702631]
- Binding partners, no direction known: CALCOCO2 [HPRD, SPIKE; PMID 16189514, 17145710]; CCDC85B [HPRD, SPIKE; PMID 16189514]; DMAP1 [HINT, InnateDB, SPIKE; PMID 15647280, 33961781, 14966270, 17145710]; EPC1 [HINT, SPIKE; PMID 15647280, 27153538, 17145710]; EPC2 [HINT, SPIKE; PMID 15647280, 33961781, 17145710]; EWSR1 [HPRD, SPIKE; PMID 16189514, 16713569]; ING3 [HINT, SPIKE; PMID 15647280, 26496610, 17145710]; MDFI [HPRD, IntAct, SPIKE; PMID 16189514, 25416956, 16713569]; MORF4L2 [HINT, SPIKE; PMID 15647280, 33961781, 17145710]; MRGBP [HINT, SPIKE; PMID 12963728, 15647280, 16230350, 33961781, 17145710]; RUVBL1 [HINT, IntAct, SPIKE; PMID 15647280, 16230350, 33961781, 35271311, 38331872, 17145710]; RUVBL2 [HINT, SPIKE; PMID 15647280, 16230350, 33961781, 35271311, 38331872, 17145710]; YEATS4 [HINT, SPIKE; PMID 15647280, 26496610, 33961781, 17145710]; ZNHIT1 [HINT, SPIKE; PMID 15647280, 16230350, 33961781, 17145710]

Intercellular roles and location: intracellular